Glycolysis / Gluconeogenesis in an organism that the file does not name
Subsystem of Published model iAN840m, a genome-scale metabolic model of an organism that the file does not name. It holds 14 reactions and 21 genes.
The model file names no subsystems; reactions are grouped by the subsystem or pathway that their identifiers have in BiGG, VMH, KEGG or MetaCyc, so a group may be only a fragment of its pathway.

1. enolase (ENO), EC 4.2.1.11
   D Glycerate 2 phosphate <=> H2O_H2O + Phosphoenolpyruvate_C3H2O6P  (cytosol)
   Genes: eno

2. fructose_bisphosphatase (FBP), EC 3.1.3.11
   D Fructose 1 6 bisphosphate + H2O_H2O => D Fructose 6 phosphate + Phosphate_HO4P  (cytosol)
   Genes: fbp

3. phosphofructokinase (PFK), EC 2.7.1.11
   ATP_C10H12N5O13P3 + D Fructose 6 phosphate => ADP_C10H12N5O10P2 + D Fructose 1 6 bisphosphate + H_H  (cytosol)
   Genes: pfkA

4. phosphoglycerate_kinase (PGK), EC 2.7.2.3
   3 Phospho D glycerate + ATP_C10H12N5O13P3 <=> 3 Phospho D glyceroyl phosphate + ADP_C10H12N5O10P2  (cytosol)
   Genes: pgk

5. glyceraldehyde 3 phosphate dehydrogenase (GAPD), EC 1.2.1.12, 1.2.1.59
   Glyceraldehyde 3 phosphate + NAD+ + Phosphate_HO4P <=> 3 Phospho D glyceroyl phosphate + H_H + Nicotinamide adenine dinucleotide reduced  (cytosol)
   Genes: gapA

6. glucose 1 phosphate adenylyltransferase (GLGC), EC 2.7.7.27
   ATP_C10H12N5O13P3 + D Glucose 1 phosphate + H_H => ADPglucose_C16H23N5O15P2 + Diphosphate_HO7P2  (cytosol)
   Genes: glgC

7. glycogen synthase (ADPGlc) (GLCS1), EC 2.4.1.21
   ADPglucose_C16H23N5O15P2 => ADP_C10H12N5O10P2 + glycogen_C6H10O5 + H_H  (cytosol)
   Genes: glgA

8. pyruvate_kinase (PYK), EC 2.7.1.40
   ADP_C10H12N5O10P2 + H_H + Phosphoenolpyruvate_C3H2O6P => ATP_C10H12N5O13P3 + Pyruvate_C3H3O3  (cytosol)
   Genes: pykA or pykF

9. phosphoenolpyruvate_synthase (PPS), EC 2.7.9.2
   ATP_C10H12N5O13P3 + H2O_H2O + Pyruvate_C3H3O3 => AMP_C10H12N5O7P + 2 H_H + Phosphoenolpyruvate_C3H2O6P + Phosphate_HO4P  (cytosol)
   Genes: ppsA

10. pyruvate_dehydrogenase (PDH), EC 1.2.1, 1.2.1.51, 1.2.4.1
   CoA + NAD+ + Pyruvate_C3H3O3 => Acetyl CoA + CO2_CO2 + Nicotinamide adenine dinucleotide reduced  (cytosol)
   Genes: (aceE and aceF and lpd) or (aceE and aceF and lpdA)

11. fructose bisphosphate aldolase (FBA), EC 4.1.2.13
   D Fructose 1 6 bisphosphate <=> Dihydroxyacetone phosphate + Glyceraldehyde 3 phosphate  (cytosol)
   Genes: fba or fbaA

12. triose phosphate isomerase (TPI), EC 5.3.1.1
   Dihydroxyacetone phosphate <=> Glyceraldehyde 3 phosphate  (cytosol)
   Genes: tpiA

13. glucose 6 phosphate isomerase (PGI), EC 5.3.1.9
   D Glucose 6 phosphate <=> D Fructose 6 phosphate  (cytosol)
   Genes: pgi

14. phosphoglycerate_mutase (PGM), EC 5.4.2.1, 5.4.2.11, 5.4.2.12
   D Glycerate 2 phosphate <=> 3 Phospho D glycerate  (cytosol)
   Genes: gpmA or gpmB or gpmI

Genes: eno, fba, fbaA, fbp, gapA, glgA, glgC, aceE, aceF, lpd, lpdA, pfkA, pgi, pgk, gpmA, gpmB, gpmI, ppsA, pykA, pykF, tpiA